Benzylhydrochlorothiazide, Reserpine and Carbazochrome
KEGG drug D04266
Also called: Behyd RA (TN)

Properties
Component: Benzylhydrochlorothiazide, Reserpine, Carbazochrome

Efficacy
Antihypertensive

Classification
Anatomical Therapeutic Chemical (ATC) classification > C CARDIOVASCULAR SYSTEM > C02 ANTIHYPERTENSIVES > C02A ANTIADRENERGIC AGENTS, CENTRALLY ACTING > C02AA Rauwolfia alkaloids > C02AA52 Reserpine, combinations
Anatomical Therapeutic Chemical (ATC) classification > C CARDIOVASCULAR SYSTEM > C02 ANTIHYPERTENSIVES > C02L ANTIHYPERTENSIVES AND DIURETICS IN COMBINATION > C02LA Rauwolfia alkaloids and diuretics in combination > C02LA51 Reserpine and diuretics, combinations with other drugs

Comment
ATC code: C02AA52 C02LA51

Cross-references
PubChem: 17398040
